Pathway figure: Biotransformation and kinetics of selected benzimidazole synthetic opioids in human hepatocytes
Paper: Biotransformation and kinetics of selected benzimidazole synthetic opioids in human hepatocytes. Gajanan R. Jadhav, et al. Front Pharmacol. 2025 Nov 27;16(NA). PMC12695736, F3

Caption: Putative pathway of isotonitazene metabolism
